GNB5-GPR179-RGS6 complex
Homo sapiens, CORUM

Data suggest that GPR179 is essential for the postsynaptic targeting of the RGS–GNB5 complexes in retinal ON bipolar neurons.

Functions: plasma membrane; G protein-coupled receptor signaling pathway; visual perception; dark adaptation
Cell line: HEK293T/17 cells
Purification: anti tag coimmunoprecipitation
Reference: PMID 22689652

Subunits (3):
- GPR179 (G protein-coupled receptor 179): Probable G-protein coupled receptor 179
- GNB5 (G protein subunit beta 5): Guanine nucleotide-binding protein subunit beta-5
- RGS6 (regulator of G protein signaling 6): Regulator of G-protein signaling 6
